# PRC1.1a complex

Organism: Homo sapiens
Source: CORUM
Cell line: 293T-REx cells
Purification: cosedimentation through density gradient; tandem affinity purification
Reference: PMID 22325352

PCGF1 target genes were enriched for gene ontology (GO) terms including cell junction organization and striated muscle-cell differentiation.

Subunits (4):
- PCGF1 (polycomb group ring finger 1): Polycomb group RING finger protein 1
- RING1 (ring finger protein 1): E3 ubiquitin-protein ligase RING1
- RNF2 (ring finger protein 2): E3 ubiquitin-protein ligase RING2
- RYBP (RING1 and YY1 binding protein): RING1 and YY1-binding protein

Functions: regulation of DNA-templated transcription; PRC1 complex
